Biosynthetic pathway of prostanoids
Prostaglandins and Inflammation. Emanuela Ricciotti, et al. Arterioscler Thromb Vasc Biol. ;31(5):986-1000. PMC3081099, F1

Automatic matches of the figure's words to Homo sapiens gene names (unchecked): PTGDR2, PLA2G3, PLA2G2C, TFDP1, PLA2G10, PLA2G4A, PTGER1, PLA2G2A, PLA2G2E, PLA2G4D, PTGER4, PLA2G6, HPGDS, PLA2G1B, PLA2G5, PLA2G2D, PLA2G4C, PLA2G12A, PLA2G2F, PTGER3, PLA2G7, PLA2G12B
